# PIK3CD (phosphatidylinositol-4,5-bisphosphate 3-kinase catalytic subunit delta)

Organism: Homo sapiens
Source: iPTMnet

Substrates (phosphorylation sites) (1):
- PIK3CD (phosphatidylinositol-4,5-bisphosphate 3-kinase catalytic subunit delta): S1039 (neXtProt); S1039 (SIGNOR); S1039 (UniProt); PMID 10064595, 9113989
